IDH3G (Homo sapiens): relations recorded in PathBank
Pathway Commons derived these pairs by rule from the database's reactions. Any PMIDs belong to those reactions, and may not test the pair.

IDH3G catalyses a step that precedes the step catalysed by ABAT [PMID 4336621, 7721088, 7851425, 10407778, 10601238, 14555658 and 6 more]; GPT; GPT2 [PMID 4336621, 11863375, 14555658, 16737955, 17432878, 18806796 and 3 more]; OAT [PMID 9514741, 10601238, 14555658].